# galnon
Type: synthetic organic

Targets:
GAL1 receptor [GALR1] (agonist; pKi 4.9; human; PMID 15944006, 15240875)
GAL2 receptor [Galr2] (agonist; pKi 4.5; rat; PMID 15240875, 15944002)